Reaction: L-threonine (MNXM142) [side 1] + L-valine (MNXM199) [side 2] + Na(+) (MNXM27) [side 2] = L-threonine (MNXM142) [side 2] + L-valine (MNXM199) [side 1] + Na(+) (MNXM27) [side 1]
Mass and charge balanced. Transport between compartments.

The same reaction in each source database:
- BiGG: Sodium [cytosol] + L-Valine [cytosol] + L-Threonine [extracellular] = L-Threonine [cytosol] + Sodium [extracellular] + L-Valine [extracellular]
- VMH: Sodium [extracellular] + L-threonine [cytosol] + L-valine [extracellular] => Sodium [cytosol] + L-threonine [extracellular] + L-valine [cytosol]

Names: Y+LAT2 Utilized transport

Source identifiers: BiGG r1864, VMH r1864
MetaNetX MNXR105781
